Reaction: L-threonine + a lineolate-L-ornithyl-[acp] + ATP = a linoleoyl-L-ornithyl-L-threonyl-[acp] + H(+) + ADP + phosphate
Mass and charge balanced.
Compounds:
- L-threonine (MNXM142; chebi:57926), C4H9NO3, charge 0, SMILES C[C@@H](O)[C@H]([NH3+])C(=O)[O-]
- a lineolate-L-ornithyl-[acp] (MNXM148317; metacycM:CPD-17733), C37H66N5O10PS*2, charge 0, SMILES [*]N[C@@H](COP(=O)([O-])OCC(C)(C)[C@@H](O)C(=O)NCCC(=O)NCCSC(=O)C(CCC[NH3+])NC(=O)CCCCCCC/C=C\C/C=C\CCCCC)C([*])=O
- ATP (MNXM3; chebi:30616), C10H12N5O13P3, charge -4, SMILES NC1=NC=NC2=C1N=CN2[C@@H]1O[C@H](COP(=O)([O-])OP(=O)([O-])OP(=O)([O-])[O-])[C@@H](O)[C@H]1O
- a linoleoyl-L-ornithyl-L-threonyl-[acp] (MNXM148320; metacycM:CPD-17741), C41H73N6O12PS*2, charge 0, SMILES [*]N[C@@H](COP(=O)([O-])OCC(C)(C)[C@@H](O)C(=O)NCCC(=O)NCCSC(=O)[C@@H](NC(=O)[C@H](CCC[NH3+])NC(=O)CCCCCCC/C=C\C/C=C\CCCCC)[C@@H](C)O)C([*])=O
- H(+) (MNXM1; mnx:PROTON), H, charge 1, SMILES [H+]
- ADP (MNXM40333; chebi:456216), C10H12N5O10P2, charge -3, SMILES NC1=NC=NC2=C1N=CN2[C@@H]1O[C@H](COP(=O)([O-])OP(=O)([O-])[O-])[C@@H](O)[C@H]1O
- phosphate (MNXM9; chebi:43474), HO4P, charge -2, SMILES [H]OP(=O)([O-])[O-]

The same reaction in each source database:
- MetaCyc: a lineolate-L-ornithyl-[acp] + L-threonine + ATP => a linoleoyl-L-ornithyl-L-threonyl-[acp] + ADP + phosphate + H+
- ModelSEED: ATP + L-Threonine + CPD-17733 = ADP + Phosphate + H+ + CPD-17741

Names: exhinocandin synthetase
EC numbers: 6.3.2
Source identifiers: MetaCyc RXN-16501, ModelSEED rxn46132
MetaNetX MNXR120139
